Pathway figure: Fermentation Products of Solvent Tolerant Marine Bacterium Moraxella spp. MB1 and Its Biotechnological Applications in Salicylic Acid Bioconversion
Paper: Fermentation Products of Solvent Tolerant Marine Bacterium Moraxella spp. MB1 and Its Biotechnological Applications in Salicylic Acid Bioconversion. Solimabi Wahidullah, et al. PLoS One. 2013;8(12):e83647. PMC3877071, F6

Caption: . Scheme-1-Proposed metabolic pathway of formation of salicylic acid conjugates with hydroxycinnamic acid derivatives by Moraxella sp. MB1.
